Pathway figure: Consensus Molecular Subtypes (CMS) Classification: a progress towards Subtype-Driven treatments in colorectal cancer
Paper: Consensus Molecular Subtypes (CMS) Classification: a progress towards Subtype-Driven treatments in colorectal cancer. Akshay Kantha, et al. World J Surg Oncol. 2026;24(NA). PMC12763931, F5
Possible Homo sapiens genes, matched automatically to the figure's text: SMAD7, TRAF6, TRAF4, RHOA, MTOR

Caption: Illustrating TGF and BMP pathway followed by CMS4 tumors with available drugs and their targets
